Reaction: O2 + D-Dopa <-> H2O2 + D-Dopaquinone (SABIO-RK)
MetaNetX Reaction: MNXR133389

Bos taurus: monophenol monooxygenase (EC 1.14.18.1), S100B (P02638). Source: Catecholase activity associated with copper-S100B (PMID 12693934).
  - O2 + D-Dopa => D-Dopaquinone + H2O2; tissue brain; cofactor Cu2+; rate law Michaelis-Menten; pH 7.2, 20 °C; concentration(unknown compound) 1.04e-05 M, Km(D-Dopa) 0.000219 M, kcat/Km(D-Dopa) 1.54 M^-1 s^-1, kcat 0.000338 s^-1